Organism: Bartonella tribocorum (strain DSM 28219 / CCUG 45778 / CIP 105476 / IBS 506)

Sub-pathway: AMP from IMP
Step 1 of 2: Adenylosuccinate synthetase, gene purA (BT_0567), UniProt A9IQ57, EC 6.3.4.4
  IMP + L-aspartate + GTP = N(6)-(1,2-dicarboxyethyl)-AMP + GDP + phosphate + 2 H(+) [RHEA:15753]
  Cofactors: Mg(2+)
  Location: Cytoplasm
  Evidence for the pathway: by sequence model

Pathway: AMP biosynthesis via de novo pathway (purine metabolism) in Bartonella tribocorum (strain DSM 28219 / CCUG 45778 / CIP 105476 / IBS 506).
